dihydrocorphinate (cpd24796) in ModelSEED biochemistry

formula C42H40N6NiO14, charge -6, mass 916.549; SMILES C[C@@]1(CC(N)=O)C2=CC3=[N+]4C(=Cc5c(CC(=O)[O-])c(CCC(=O)[O-])c6[n]5[Ni-2]45[N]2C(=CC2=[N+]5C(=C6)C(CCC(=O)[O-])=C2CC(=O)[O-])[C@H]1CCC(=O)[O-])[C@@](C)(CC(N)=O)[C@@H]3CCC(=O)[O-]; InChIKey KNPRMHBPQFJCQK-MFRBLRMISA-H

Synonyms: Ni-sirohydrochlorin a,c-diamide; {3,3',3'',3'''-[(7S,8S,12S,13S)-8,13-bis(2-amino-2-oxoethyl)-3,17-bis(carboxymethyl)-8,13-dimethyl-7,8,12,13-tetrahydroporphyrin-2,7,12,18-tetrayl-kappa(4)N(21),N(22),N(23),N(24)]tetra(propanoato)(8-)}nickelate(6-)

MetaCyc CPD-7590; ChEBI 136887

Formed in:
- pyrrocorphinate + Donor-H2 <=> Acceptor + dihydrocorphinate (rxn24588)
- 2 H2O + 2 ATP + 2 L-Glutamine + pyrrocorphinate <=> 2 ADP + 2 Phosphate + 2 L-Glutamate + 2 H+ + dihydrocorphinate (rxn48136, EC 6.3.5.12)
Consumed in:
- dihydrocorphinate + Donor-H2 <=> Acceptor + tetrahydrocorphinate (rxn24589)
- H2O + ATP + dihydrocorphinate + 3 Donor-H2 <=> ADP + Phosphate + 3 Acceptor + factor F430 seco-precursor (rxn46441, EC 6.3.3.7)
- H2O + ATP + 6 H+ + dihydrocorphinate + 3 Donor-H2 <=> ADP + Phosphate + 3 Sulfur-Acceptors + 15,17(3)-seco-F430-17(3)-acid (rxn53378)